MNXR175246: acetic ester hydrolase

Reaction: acetate + Alcohols = Acetic-Esters + H2O
Not balanced or not checked.
Compounds:
- acetate (MNXM26; chebi:30089), C2H3O2, charge -1, SMILES CC(=O)[O-]
- Alcohols (MNXM491162; seedM:cpd22318), HO*, charge 0, SMILES [*]O[H]
- Acetic-Esters (MNXM7014; seedM:cpd22293), C2H3O2*, charge 0, SMILES [*]OC(C)=O
- H2O (WATER; mnx:WATER), H2O, charge 0, SMILES [H]O[H]
EC numbers: 3.1.1.6 (acetylesterase)

The same reaction in each source database:
- ModelSEED rxn19032 (acetic ester hydrolase; ACETYLESTERASE-RXN.c; C-esterase (in animal tissues); Citrus acetylesterase; acetic-ester acetylhydrolase; acetylesterase; chloroesterase; p-nitrophenyl acetate esterase): H2O + Acetic-Esters = Acetate + H+ + Alcohols
